MNXR114098: 4-hydroxybutanoyl-CoA hydro-lyase

Reaction: (2E)-butenoyl-CoA (MNXM1363936) + H2O (WATER) = 4-hydroxybutanoyl-CoA (MNXM2334)
Mass and charge balanced.
Compounds:
- (2E)-butenoyl-CoA (MNXM1363936; chebi:57332), C25H36N7O17P3S, charge -4, SMILES C/C=C/C(=O)SCCNC(=O)CCNC(=O)[C@H](O)C(C)(C)COP(=O)([O-])OP(=O)([O-])OC[C@H]1O[C@@H](N2C=NC3=C2N=CN=C3N)[C@H](O)[C@@H]1OP(=O)([O-])[O-]
- H2O (WATER; mnx:WATER), H2O, charge 0, SMILES [H]O[H]
- 4-hydroxybutanoyl-CoA (MNXM2334; chebi:58574), C25H38N7O18P3S, charge -4, SMILES CC(C)(COP(=O)([O-])OP(=O)([O-])OC[C@H]1O[C@@H](N2C=NC3=C2N=CN=C3N)[C@H](O)[C@@H]1OP(=O)([O-])[O-])[C@@H](O)C(=O)NCCC(=O)NCCSC(=O)CCCO
EC numbers: 4.2.1.120 (4-hydroxybutanoyl-CoA dehydratase)

The same reaction in each source database:
- KEGG R10782 (4-hydroxybutanoyl-CoA hydro-lyase): 4-Hydroxybutyryl-CoA <=> Crotonoyl-CoA + H2O
- MetaCyc RXN-8890: 4-hydroxybutanoyl-CoA => crotonyl-CoA + H2O
- Rhea 26530: 4-hydroxybutanoyl-CoA = (2E)-butenoyl-CoA + H2O
- ModelSEED rxn43573: 4-Hydroxybutyryl-CoA = H2O + Crotonyl-CoA
